Curated lipid reactions of one Shigella flexneri enzyme (SwissLipids):

1. L-lysyl-/S-(2E,6E)-farnesyl-L-cysteinyl-[protein] + octadecanoyl-CoA => CoA + H(+) + N(6)-octadecanoyl-L-lysyl-/S-(2E,6E)-farnesyl-L-cysteinyl-[protein] (RHEA:59765)

Together, these records describe icsB (N-epsilon-fatty acyltransferase IcsB, P33546), Shigella flexneri.